Relations of Homo sapiens ZNHIT1 in Comparative Toxicogenomics Database, through Pathway Commons

ZNHIT1 is affected by benzo[a]pyrene [PMID 27901495, 32234424]; cannabidiol [PMID 27918106]; cyclosporin A [PMID 25562108]; diuron [PMID 35967413]; paracetamol [PMID 29067470, 33387578]; tert-butyl hydroperoxide [PMID 15336504]; valproic acid [PMID 23179753, 25979313, 29154799].